Estrogen biosynthesis in Xenopus laevis (African clawed frog)

Class: Steroid biosynthesis

Member: Very-long-chain 3-oxoacyl-CoA reductase-A, gene hsd17b12-a, UniProt Q5XG41, EC 1.1.1.330, 1.1.1.62
  a very-long-chain (3R)-3-hydroxyacyl-CoA + NADP(+) = a very-long-chain 3-oxoacyl-CoA + NADPH + H(+) [RHEA:48680]
  17beta-estradiol + NAD(+) = estrone + NADH + H(+) [RHEA:24612]
  17beta-estradiol + NADP(+) = estrone + NADPH + H(+) [RHEA:24616]
  Location: Endoplasmic reticulum membrane; Multi-pass membrane protein
  Function: Catalyzes the second of the four reactions of the long-chain fatty acids elongation cycle. This endoplasmic reticulum-bound enzymatic process, allows the addition of two carbons to the chain of long- and very long-chain fatty acids/VLCFAs per cycle. This enzyme has a 3-ketoacyl-CoA reductase activity, reducing 3-ketoacyl-CoA to 3-hydroxyacyl-CoA, within each cycle of fatty acid elongation. Thereby, it may participate in the production of VLCFAs of different chain lengths that are involved in multiple biological processes as precursors of membrane lipids and lipid mediators. May also catalyze the transformation of estrone (E1) into estradiol (E2) and play a role in estrogen formation.
  Evidence for the pathway: by similarity
Member: Very-long-chain 3-oxoacyl-CoA reductase-B, gene hsd17b12-b, UniProt Q8AVY8, EC 1.1.1.330, 1.1.1.62
  a very-long-chain (3R)-3-hydroxyacyl-CoA + NADP(+) = a very-long-chain 3-oxoacyl-CoA + NADPH + H(+) [RHEA:48680]
  17beta-estradiol + NAD(+) = estrone + NADH + H(+) [RHEA:24612]
  17beta-estradiol + NADP(+) = estrone + NADPH + H(+) [RHEA:24616]
  Location: Endoplasmic reticulum membrane; Multi-pass membrane protein
  Evidence for the pathway: by similarity
